Pathway figure: Small molecule therapeutic drug map targeting all parts of the Wnt pathway
Paper: Wnt signaling pathways in biology and disease: mechanisms and therapeutic advances. Chen Xue, et al. Signal Transduct Target Ther. 2025;10(NA). PMC11968978, F9
Possible Homo sapiens genes, matched automatically to the figure's text: ZNF3, RNF43, DKK1, LRP5, LRP6, RYK, GSK3B, APC, PORCN, CTNNB1, MT-CO1, MT-CO2, C2

Caption: Small molecule therapeutic drug map targeting all parts of the Wnt pathway. On the left side of the picture are the tumor types that can be treated with small molecule drugs, and on the right side of the picture are the various categories of small molecule drugs. RSPO R-spondin, DKK Dickkopf, FZD Frizzled, ROR receptor tyrosine kinase-like orphan receptor, LRP lipoprotein receptor-related protein, Dvl/Dsh disheveled, GSK3β glycogen synthase kinase 3β, APC adenomatous polyposis coli, PP2A protein phosphatase 2A, CK1α casein kinase 1α, ROR1/2 receptor tyrosine kinase-like orphan receptor 1 and 2, RYK tyrosine kinases, PORCN Porcupine, COX cyclooxygenase, CBP cyclic AMP response element-binding protein, TCF/LEF T cell factor/lymphoid enhancer factor. Image created with BioRender (https://biorender.com/)
